PDE9A (Homo sapiens): relations recorded in KEGG
These relations were computed from reaction records, so a cited paper may support only one of the underlying steps.

PDE9A catalyses a step that precedes the step catalysed by ACSL4; ACSM5; ACSS2; ADPGK; ASNS; ASS1; CARNS1; FBP1; HLCS; LIPT1; NADSYN1; PPCS; SEPHS1; SLC27A5.